Regulon: SO3393 regulon
Organism: Shewanella sp MR-4
Source: RegPrecise 3
Regulator type: Transcription factor
Regulation mode: repressor
Size: 2 genes in 2 operons
Method: comparative genomics reconstruction; positions are relative to the first gene's start codon
Biological process: Drug resistance
Regulator family: TetR
Regulator locus tag: Shewmr4_1157
Regulog: SO3393 - Shewanellaceae

Regulated operons:
Operon SO3393
  Sites: TCTTGAATGTGCATTCAAGA at -115 (score 7.2); ATTTGAACGATCATTCAAGA at -88 (score 5.5); TTTTGAATGTTTGTTCAAAA at -64 (score 5.5)
  SO3393 (Shewmr4_1157): Transcriptional regulator, TetR family
Operon SO3392
  Sites: TTTTGAACAAACATTCAAAA at -85 (score 5.5); TCTTGAATGATCGTTCAAAT at -61 (score 5.5); TCTTGAATGCACATTCAAGA at -34 (score 7.2)
  SO3392 (Shewmr4_1158): NADH-dependent flavin oxidoreductase, Oye family
